Reaction: (2R,3R)-dihydrokaempferol + 2 O2 + 2 NADPH = 2 NADP(+) + (2R,3R)-dihydromyricetin
Not balanced or not checked.

The same reaction in each source database:
- ModelSEED: 2 NADPH + 2 O2 + 2 H+ + Aromadendrin = 2 NADP + Ampelopsin

Names: flavanone,NADPH:oxygen oxidoreductase
EC numbers: 1.14.13.88 (Transferred entry: 1.14.14.81)
Source identifiers: ModelSEED rxn02240
MetaNetX MNXR151991
